(S)-allantoin degradation in Chelativorans sp. (strain BNC1)

Class: Nitrogen metabolism

Member: Ureidoglycolate lyase, gene allA (Meso_2829), UniProt Q11EH0, EC 4.3.2.3
  (S)-ureidoglycolate = urea + glyoxylate [RHEA:11304]
  Cofactors: Ni(2+)
  Evidence for the pathway: by sequence model
